MNXR144745: rbs_416

Reaction: (6R)-10-formyltetrahydrofolate + L-Methionyl-tRNA + H2O = (6S)-5,6,7,8-tetrahydrofolate + 10-formylmethionyl-tRNA(met)
Not balanced or not checked.
Compounds:
- (6R)-10-formyltetrahydrofolate (MNXM1102376; chebi:195366), C20H21N7O7, charge -2, SMILES NC1=NC2=C(N[C@@H](CN(C=O)C3=CC=C(C(=O)N[C@@H](CCC(=O)[O-])C(=O)[O-])C=C3)CN2)C(=O)N1
- L-Methionyl-tRNA (MNXM741324; seedM:cpd12105)
- H2O (WATER; mnx:WATER), H2O, charge 0, SMILES [H]O[H]
- (6S)-5,6,7,8-tetrahydrofolate (MNXM1103936; chebi:57453), C19H21N7O6, charge -2, SMILES NC1=NC2=C(N[C@@H](CNC3=CC=C(C(=O)N[C@@H](CCC(=O)[O-])C(=O)[O-])C=C3)CN2)C(=O)N1
- 10-formylmethionyl-tRNA(met) (MNXM13955; seedM:cpd16193)

The same reaction in each source database:
- ModelSEED rxn11129 (rbs_416): H2O + 10-Formyltetrahydrofolate + L-Methionyl-tRNA = Tetrahydrofolate + 10-formylmethionyl-tRNA(met)
